ATP-binding cassette, subfamily G (WHITE), member 1
KEGG ortholog K05679
Symbol: ABCG1

[Pathways]
- ABC transporters (map02010)
- Lipid and atherosclerosis (map05417)

[Functional classification]
- KEGG Orthology (KO) > Brite Hierarchies > Protein families: signaling and cellular processes > Transporters
- Transporters > ABC transporters, eukaryotic type > ABCG (White) subfamily > ABCG1, 4 subgroups

[Genes in model organisms]
- Homo sapiens (human): ABCG1
- Mus musculus (house mouse): Abcg1
- Drosophila melanogaster (fruit fly): CG17646, Atet, CG3164, CG31689, CG32091, CG4822, CG9663
- Rattus norvegicus (rat): Abcg1
- Danio rerio (zebrafish): abcg1

[Cross-references]
- TC: 3.A.1.204

[References]
- Porsch-Ozcurumez M et al. The zinc finger protein 202 (ZNF202) is a transcriptional repressor of ATP binding cassette transporter A1 (ABCA1) and ABCG1 gene expression and a modulator of cellular lipid efflux. J Biol Chem 276:12427-33 (2001) doi:10.1074/jbc.M100218200
- Kusuhara H and Sugiyama Y. ATP-binding cassette, subfamily G (ABCG family). Pflugers Arch 453:735-44 (2007) doi:10.1007/s00424-006-0134-x
